L-leucine biosynthesis in Shewanella piezotolerans (strain WP3 / JCM 13877)

Class: Amino-acid biosynthesis

Sub-pathway: L-leucine from 3-methyl-2-oxobutanoate
Step 1 of 4: 2-isopropylmalate synthase, gene leuA (swp_2213), UniProt B8CM39, EC 2.3.3.13
  3-methyl-2-oxobutanoate + acetyl-CoA + H2O = (2S)-2-isopropylmalate + CoA + H(+) [RHEA:21524]
  Cofactors: Mn(2+)
  Location: Cytoplasm
  Evidence for the pathway: by sequence model
Step 2 of 4: 3-isopropylmalate dehydratase large subunit, gene leuC (swp_2215), UniProt B8CM41, EC 4.2.1.33
  (2R,3S)-3-isopropylmalate = (2S)-2-isopropylmalate [RHEA:32287]
  Cofactors: [4Fe-4S] cluster
  Evidence for the pathway: by sequence model
Step 2 of 4: 3-isopropylmalate dehydratase small subunit, gene leuD (swp_2216), UniProt B8CM42, EC 4.2.1.33
  (2R,3S)-3-isopropylmalate = (2S)-2-isopropylmalate [RHEA:32287]
  Evidence for the pathway: by sequence model
